# Pentose phosphate pathway - Homo sapiens (human)
KEGG pathway hsa00030
Organism: Homo sapiens (human) (Eukaryotes > Animals > Mammals > Primates)
Class: Metabolism > Carbohydrate metabolism

The pentose phosphate pathway is a process of glucose turnover that produces NADPH as reducing equivalents and pentoses as essential parts of nucleotides. There are two different phases in the pathway. One is irreversible oxidative phase in which glucose-6P is converted to ribulose-5P by oxidative decarboxylation, and NADPH is generated. The other is reversible non-oxidative phase in which phosphorylated sugars are interconverted to generate xylulose-5P, ribulose-5P, and ribose-5P. Phosphoribosyl pyrophosphate (PRPP) formed from ribose-5P is an activated compound used in the biosynthesis of histidine and purine/pyrimidine nucleotides. This pathway map also shows the Entner-Doudoroff pathway where 6-P-gluconate is dehydrated and then cleaved into pyruvate and glyceraldehyde-3P.

Pentose phosphate pathway (Pentose phosphate cycle) (module M00004, complete in this genome):
(1) beta-D-Glucose 6-phosphate => D-Glucono-1,5-lactone 6-phosphate. beta-D-Glucose 6-phosphate + NADP+ <=> D-Glucono-1,5-lactone 6-phosphate + NADPH + H+ (R02736, EC 1.1.1.363, 1.1.1.49). Catalysed by glucose-6-phosphate 1-dehydrogenase: G6PD (2539); hexose-6-phosphate dehydrogenase: H6PD (9563). Alternatively: beta-D-Glucose 6-phosphate + NAD+ <=> D-Glucono-1,5-lactone 6-phosphate + NADH + H+ (R10907, EC 1.1.1.363). Catalysed by glucose-6-phosphate 1-dehydrogenase: G6PD.
(2) D-Glucono-1,5-lactone 6-phosphate => 6-Phospho-D-gluconate. D-Glucono-1,5-lactone 6-phosphate + H2O <=> 6-Phospho-D-gluconate (R02035, EC 3.1.1.31). Catalysed by 6-phosphogluconolactonase: PGLS (25796); hexose-6-phosphate dehydrogenase: H6PD.
(3) 6-Phospho-D-gluconate => D-Ribulose 5-phosphate. 6-Phospho-D-gluconate + NADP+ <=> D-Ribulose 5-phosphate + CO2 + NADPH + H+ (R01528, EC 1.1.1.44). Catalysed by 6-phosphogluconate dehydrogenase: PGD (5226). Alternatively: 6-Phospho-D-gluconate + NAD+ <=> D-Ribulose 5-phosphate + CO2 + NADH + H+ (R10221, EC 1.1.1.343). Catalysed by 6-phosphogluconate dehydrogenase: PGD.
(4) D-Ribulose 5-phosphate <=> D-Xylulose 5-phosphate (R01529, EC 5.1.3.1). Catalysed by ribulose-phosphate 3-epimerase: RPE (6120), RPEL1 (729020).
(5) From the product of step 3: D-Ribulose 5-phosphate <=> D-Ribose 5-phosphate. D-Ribose 5-phosphate <=> D-Ribulose 5-phosphate (R01056, EC 5.3.1.6). Catalysed by ribose 5-phosphate isomerase A: RPIA (22934).
(6) D-Ribose 5-phosphate + D-Xylulose 5-phosphate <=> Sedoheptulose 7-phosphate + D-Glyceraldehyde 3-phosphate. Sedoheptulose 7-phosphate + D-Glyceraldehyde 3-phosphate <=> D-Ribose 5-phosphate + D-Xylulose 5-phosphate (R01641, EC 2.2.1.1). Catalysed by transketolase: TKT (7086), TKTL1 (8277), TKTL2 (84076).
(7) Sedoheptulose 7-phosphate + D-Glyceraldehyde 3-phosphate <=> D-Erythrose 4-phosphate + D-Fructose 6-phosphate (R08575, EC 2.2.1.2). Catalysed by transaldolase: TALDO1 (6888).
(8) D-Erythrose 4-phosphate + D-Xylulose 5-phosphate <=> D-Fructose 6-phosphate + D-Glyceraldehyde 3-phosphate. D-Fructose 6-phosphate + D-Glyceraldehyde 3-phosphate <=> D-Erythrose 4-phosphate + D-Xylulose 5-phosphate (R01067, EC 2.2.1.1). Catalysed by transketolase: TKT, TKTL1, TKTL2.
(9) D-Fructose 6-phosphate <=> alpha-D-Glucose 6-phosphate. alpha-D-Glucose 6-phosphate <=> D-Fructose 6-phosphate (R13199, EC 5.3.1.9). Catalysed by glucose-6-phosphate isomerase: GPI (2821).
(10) alpha-D-Glucose 6-phosphate <=> beta-D-Glucose 6-phosphate (R02739, EC 5.3.1.9). Catalysed by glucose-6-phosphate isomerase: GPI.

Further reactions:
- D-Fructose 6-phosphate => D-Fructose 1,6-bisphosphate. ATP + D-Fructose 6-phosphate <=> ADP + D-Fructose 1,6-bisphosphate (R00756, EC 2.7.1.11). Catalysed by 6-phosphofructokinase 1: PFKL (5211), PFKM (5213), PFKP (5214).
- D-Fructose 1,6-bisphosphate <=> D-Glyceraldehyde 3-phosphate. D-Fructose 1,6-bisphosphate <=> Glycerone phosphate + D-Glyceraldehyde 3-phosphate (R01068, EC 4.1.2.13). Catalysed by fructose-bisphosphate aldolase, class I: ALDOA (226), ALDOB (229), ALDOC (230).
- D-Ribose 5-phosphate <=> 5-Phospho-alpha-D-ribose 1-diphosphate. ATP + D-Ribose 5-phosphate <=> AMP + 5-Phospho-alpha-D-ribose 1-diphosphate (R01049, EC 2.7.6.1). Catalysed by ribose-phosphate pyrophosphokinase: PRPS1L1 (221823), PRPS1 (5631), PRPS2 (5634).
- D-Fructose 1,6-bisphosphate => D-Fructose 6-phosphate. D-Fructose 1,6-bisphosphate + H2O <=> D-Fructose 6-phosphate + Orthophosphate (R00762, EC 3.1.3.11). Catalysed by fructose-1,6-bisphosphatase I: FBP1 (2203), FBP2 (8789).
- alpha-D-Glucose 6-phosphate <=> beta-D-Fructose 6-phosphate (R02740, EC 5.3.1.9). Catalysed by glucose-6-phosphate isomerase: GPI.
- D-Gluconic acid => 6-Phospho-D-gluconate. ATP + D-Gluconic acid <=> ADP + 6-Phospho-D-gluconate (R01737, EC 2.7.1.12). Catalysed by gluconokinase: IDNK (414328).
- D-Glycerate => 2-Phospho-D-glycerate. D-Glycerate + ATP <=> 2-Phospho-D-glycerate + ADP (R08572, EC 2.7.1.165). Catalysed by glycerate 2-kinase: GLYCTK (132158).
- D-Glucono-1,5-lactone => D-Gluconic acid. D-Glucono-1,5-lactone + H2O <=> D-Gluconic acid (R01519, EC 3.1.1.17). Catalysed by gluconolactonase: RGN (9104).
- D-Ribose <=> D-Ribose 5-phosphate. ATP + D-Ribose <=> ADP + D-Ribose 5-phosphate (R01051, EC 2.7.1.15). Catalysed by ribokinase: RBKS (64080).
- alpha-D-Ribose 1-phosphate <=> D-Ribose 5-phosphate (R01057, EC 5.4.2.2, 5.4.2.7). Catalysed by phosphoglucomutase: PGM1 (5236); phosphoglucomutase / phosphopentomutase: PGM2 (55276).
- Sedoheptulose => Sedoheptulose 7-phosphate. ATP + Sedoheptulose <=> ADP + Sedoheptulose 7-phosphate (R01844, EC 2.7.1.14). Catalysed by sedoheptulokinase: SHPK (23729).
- 2-Deoxy-D-ribose 1-phosphate <=> 2-Deoxy-D-ribose 5-phosphate (R02749, EC 5.4.2.7). Catalysed by phosphoglucomutase / phosphopentomutase: PGM2.
- 2-Deoxy-D-ribose 5-phosphate <=> D-Glyceraldehyde 3-phosphate. 2-Deoxy-D-ribose 5-phosphate <=> D-Glyceraldehyde 3-phosphate + Acetaldehyde (R01066, EC 4.1.2.4). Catalysed by deoxyribose-phosphate aldolase: DERA (51071).
- Deoxyribose <=> 2-Deoxy-D-ribose 5-phosphate. 2-Deoxy-D-ribose 5-phosphate + ADP <=> Deoxyribose + ATP (R02750, EC 2.7.1.15). Catalysed by ribokinase: RBKS.

Compounds on the reference map, across all species:
Pyruvate; D-Glucose; D-Fructose 6-phosphate; D-Ribose 5-phosphate; D-Glyceraldehyde 3-phosphate; 5-Phospho-alpha-D-ribose 1-diphosphate; D-Ribose; 3-Phospho-D-glycerate; D-Glucono-1,5-lactone; D-Ribulose 5-phosphate; 2-Dehydro-3-deoxy-D-gluconate; beta-D-Glucose; D-Xylulose 5-phosphate; D-Gluconic acid; D-Glycerate; D-Erythrose 4-phosphate; 6-Phospho-D-gluconate; D-Fructose 1,6-bisphosphate; D-Glyceraldehyde; alpha-D-Ribose 1-phosphate; 2-Phospho-D-glycerate; alpha-D-Glucose 6-phosphate; 2-Deoxy-D-ribose 1-phosphate; 2-Deoxy-D-ribose 5-phosphate; D-Ribose 1,5-bisphosphate; beta-D-Glucose 6-phosphate; D-Ribulose 1,5-bisphosphate; 6-Phospho-2-dehydro-D-gluconate; D-Glucono-1,5-lactone 6-phosphate; Deoxyribose; Sedoheptulose; 2-Amino-2-deoxy-D-gluconate; 2-Dehydro-3-deoxy-6-phospho-D-gluconate; Sedoheptulose 7-phosphate; D-arabino-Hex-3-ulose 6-phosphate; 2-Keto-D-gluconic acid; D-Glucosaminate-6-phosphate

Modules complete in this genome:
- Pentose phosphate pathway (Pentose phosphate cycle) (M00004)
- PRPP biosynthesis, ribose-5P => PRPP (M00005)
- Pentose phosphate pathway, oxidative phase, glucose-6P => ribulose-5P (M00006)
- Pentose phosphate pathway, non-oxidative phase, fructose-6P => ribose-5P (M00007)

Related pathways:
- Glycolysis / Gluconeogenesis; Pentose and glucuronate interconversions; Galactose metabolism; Purine metabolism; Pyrimidine metabolism; Histidine metabolism; Glyoxylate and dicarboxylate metabolism; Vitamin B6 metabolism

References:
- Nishizuka Y (ed). [Metabolic Maps] (In Japanese) Tokyo Kagaku Dojin (1980)
- Nishizuka Y et al. [Cellular Functions and Metabolic Maps] (In Japanese) Tokyo Kagaku Dojin (1997)
- Michal G. Biochemical Pathways Wiley (1999)
- Hove-Jensen B et al. Escherichia coli phnN, encoding ribose 1,5-bisphosphokinase activity (phosphoribosyl diphosphate forming): dual role in phosphonate degradation and NAD biosynthesis pathways. J Bacteriol 185:2793-801 (2003) doi:10.1128/JB.185.9.2793-2801.2003
- Orita I et al. The ribulose monophosphate pathway substitutes for the missing pentose phosphate pathway in the archaeon Thermococcus kodakaraensis. J Bacteriol 188:4698-704 (2006) doi:10.1128/JB.00492-06
- Kato N et al. The physiological role of the ribulose monophosphate pathway in bacteria and archaea. Biosci Biotechnol Biochem 70:10-21 (2006) doi:10.1271/bbb.70.10
- Kouril T et al. Unraveling the function of the two Entner-Doudoroff branches in the thermoacidophilic Crenarchaeon Sulfolobus solfataricus P2. FEBS J 280:1126-38 (2013) doi:10.1111/febs.12106
- Reher M and Schonheit P. Glyceraldehyde dehydrogenases from the thermoacidophilic euryarchaeota Picrophilus torridus and Thermoplasma acidophilum, key enzymes of the non-phosphorylative Entner-Doudoroff pathway, constitute a novel enzyme family within the aldehyde dehydrogenase superfamily. FEBS Lett 580:1198-204 (2006) doi:10.1016/j.febslet.2006.01.029
- Reher M et al. The nonphosphorylative Entner-Doudoroff pathway in the thermoacidophilic euryarchaeon Picrophilus torridus involves a novel 2-keto-3-deoxygluconate- specific aldolase. J Bacteriol 192:964-74 (2010) doi:10.1128/JB.01281-09
